MATN4: pathway-derived functional interactions
Reactome functional interaction network. Organism: Homo sapiens.

MATN4 is functionally linked, without direction, to [same complex, shared input] COMP.